Organism: Mus musculus
Source: CORUM 5.0

Subunits:
- Dtnb
- Sntb2
- Utrn

Complex: Dtnb-Sntb2-Utrn complex